Reactions with no subsystem in Escherichia coli 042
Subsystem of iEC042_1314, a genome-scale metabolic model of Escherichia coli 042. It holds 10 reactions and 9 genes.

- D-Fructose 1,6-bisphosphate + Methylglyoxal -> 6-deoxy-5-ketofructose 1-phosphate + Glyceraldehyde 3-phosphate in the cytosol. 6 deoxy 5 ketofructose 1 phosphate synthase 2 (from fdp) (EC 2.2.1.11), encoded by EC042_3768.
- H2O + UTP -> H+ + Phosphate + UDP in the cytosol. Nucleoside-triphosphatase (UTP) (EC 3.6.1.39, 3.6.1.5, 3.1.3.2, 3.6.1.15), encoded by EC042_4002.
- 2,3-dehydroadipyl-CoA + H2O -> (3S)-3-Hydroxyadipyl-CoA in the cytosol. 2,3-dehydroadipyl-CoA hydratase (EC 4.2.1.17), encoded by fadB or fadJ.
- Glucosyl-galactosyl-glucosyl-inner core oligosaccharide lipid A + UDPglucose -> Glucosyl-glucosyl-galactosyl-glucosyl-inner core oligosaccharide lipid A + H+ + UDP in the cytosol. Glucosyltransferase III (LPS core synthesis), encoded by rfaJ.
- ATP + Nicotinate D-ribonucleoside -> ADP + H+ + Nicotinate D-ribonucleotide in the cytosol. Nicotinate D-ribonucleotide synthase (ATP) (EC 2.7.1.173), encoded by EC042_4316.
- 2-Octaprenyl-6-methoxy-1,4-benzoquinone + S-Adenosyl-L-methionine -> 2-Octaprenyl-3-methyl-6-methoxy-1,4-benzoquinone + S-Adenosyl-L-homocysteine + H+ in the cytosol. URFGTT (EC 2.1.1.163, 2.1.1.201), encoded by ubiE.
- Nicotinamide adenine dinucleotide phosphate + D-Sorbitol 6-phosphate -> H+ + Nicotinamide adenine dinucleotide phosphate - reduced + Sorbose 1-phosphate in the cytosol. L-sorbosone dehydrogenase, encoded by sorE.
- H2O + NMN -> Phosphate + N Ribosylnicotinamide in the cytosol. Nicotinamide ribonucleotide phosphohydrolase (EC 3.1.3.5, 3.1.3.-), encoded by EC042_4316.
- Flavin adenine dinucleotide oxidized + L-Malate -> Flavin adenine dinucleotide reduced + Oxaloacetate in the cytosol. (S)-Malate:(acceptor) oxidoreductase (EC 1.1.5.4), encoded by mqo.
- 2-Demethylmenaquinone 8 + S-Adenosyl-L-methionine -> S-Adenosyl-L-homocysteine + H+ + Menaquinone 8 in the cytosol. S-adenosylmethione:2-demethylmenaquinone methyltransferase, encoded by ubiE.

Genes: EC042_3768, EC042_4002, fadB, fadJ, rfaJ, EC042_4316, ubiE, sorE, mqo